Relations of Homo sapiens CTDP1 in Comparative Toxicogenomics Database, through Pathway Commons

CTDP1 is affected by 4,4'-sulfonyldiphenol [PMID 31601247]; Aflatoxin B2 alpha [PMID 30157460]; Arsenic [PMID 25304211]; FR900359 [PMID 37730182]; N,N,N',N'-tetrakis(2-pyridylmethyl)ethylenediamine [PMID 12756304]; aflatoxin B1 [PMID 27153756]; all-trans-retinoic acid [PMID 33167477]; benzo[a]pyrene [PMID 27901495]; bisphenol A [PMID 31601247]; bisphenol F [PMID 31601247]; caffeine [PMID 35688186]; cidofovir anhydrous [PMID 25596134]; cisplatin [PMID 25596134]; clodronic acid [PMID 25596134]; cobalt dichloride [PMID 19320972, 24386269]; dioxygen [PMID 25596134]; fulvestrant [PMID 31601247]; hydrogen peroxide [PMID 18951874]; ifosfamide [PMID 25596134]; ivermectin [PMID 32959892]; ozone [PMID 35430440]; paracetamol [PMID 22230336]; sunitinib [PMID 31533062]; testosterone enanthate [PMID 17440010].